Text mining of the figure suggests these Homo sapiens genes: PTEN, PDK1, IRS1, TSC2, TSC1, BAD

Caption: RAS effector pathways. Once activated, RAS proteins signal through multiple effector pathways, thus activating many different signal transduction pathways, such as mitogen-activated protein kinase (MAPK) and phosphatidylinositol 3-kinase (PI3K). The RAS signaling network gets more complex because PI3K is also directly activated by receptor tyrosine kinases (RTKs) or G protein–coupled receptors (GPCRs). Besides, there are several points in which the MAPK and PI3K pathways cross talk, leading to either activation or inhibition at different levels. Raf can be inhibited by PI3K in different situations. PI3K pathway can also be activated or inhibited by Raf under certain conditions. Another level of connection of these two pathways involves target of rapamycin complex 1 (mTORC1) and insulin receptor substrate 1 (IRS1). When these proteins get inhibited, a feedback signal through RTKs is initiated that activates MAPK in a RAS-dependent manner, thus provoking extracellular signal-regulated kinase (ERK) and AKT phosphorylation and activation of both pathways. PTEN, Phosphatase and tensin homolog; PDK1, PI3K-dependent kinase 1; MEK1/2, mitogen-activated protein kinases 1 and 2.
Paper: PI3K: A Crucial Piece in the RAS Signaling Puzzle. Agata Adelajda Krygowska, et al. Cold Spring Harb Perspect Med. 2018 Jun;8(6):a031450. PMC5983164, F2
Pathway figure: RAS effector pathways
